Possible Homo sapiens genes, matched automatically to the figure's text: TNF, TRADD, TRAF2, CYLD, BAX, BAD, BID, BCL2, OPA1, FADD, FAS

Caption: A schematic overview of the intrinsic and extrinsic arms of apoptotic signaling. The extrinsic portion can be activated by ligands binding their cell surface death receptors such as FASL binding FAS, tumor necrosis factor-related apoptosis-inducing ligand (TRAIL) binding death receptor 5 (DR5) or tumor necrosis factor-α (TNFα) binding TNF receptor 1 (TNFR1). FAS-associated death domain protein (FADD) is recruited to the FASL-FAS or TRAIL-DR5 receptor complex as well as to the cytosolic complex IIa for activation of Caspase-8 in the context of FLIP inhibition and loss of cellular inhibitors of apoptosis (cIAPs). TNFR1–associated death domain protein (TRADD), receptor-interacting protein kinase 1 (RIP1) and TNFR2-associated factor-2 (TRAF2) are recruited to TNFα-bound TNFR1 forming the pro-survival complex I as a prerequisite to apoptotic signaling via this death receptor. K-63 and M-1 linked poly-ubiquitination of RIP 1 by cIAPs and LUBAC respectively, antagonised by the second mitochondria-derived activator of caspases (SMAC) and cylandromatosis (CYLD), stabilises complex I formation. This allows binding of the NF-κB essential modifier (NEMO) and transforming growth factor β-activated protein kinase (TAK) binding protein (TAB) to associate with RIP1 via the ubiquitin chains thus activating NF-κB and cell survival signaling. Pro-survival genes such as opa1, c-iaps, traf2, a20 and c-flip are transcribed in the nucleus. Intrinsic signaling requires removal of inhibition by BCL2 proteins as well as the activation of BAX and BAK and truncation of BID to tBID by active Caspase-8 for mitochondrial outer membrane permeabilisation (MOMP). This releases anti-apoptotic molecules such as SMAC and pro-apoptotic molecules, such as Cytochrome c. The apoptosome can then form by activated Caspase-9, apoptotic protease activating factor 1 (APAF1) and Cytochrome c and the 2 signaling arms culminate in executioner Caspase-3 and −7 activation for apoptosis. DNA damage results in autocrine TNFα signaling by activation of the E3 ubiquitin ligase EDD, association with RIP1 and c-Jun N-terminal kinase (JNK) pathway signaling to transcription of TNFα.
Paper: Necroptosis: A new way of dying?. Britt Hanson. Cancer Biol Ther. 2016;17(9):899-910. PMC5036404, F1
Pathway figure: Schematic overview of the intrinsic and extrinsic arms of apoptotic signaling
